Organism: Homo sapiens
Source: DEPOD

Protein substrates and sites (1):
- MBP (myelin basic protein): (in vitro); PMID 10347225

Phosphatase: DUSP11 (dual specificity phosphatase 11)
